TRAIL pathway targeting therapeutics
TRAIL pathway targeting therapeutics. Marie D. Ralff, et al. Expert Rev Precis Med Drug Dev. 2018;3(3):197-204. PMC6366666, F1

TRAIL binds to its cell surface receptors DR4 and DR5 as a trimer. Receptor clustering and recruitment of FADD to intracellular the death domains starts formation of the DISC. Association of pro-caspase-8 finalizes DISC formation. Caspase-8 is cleaved to its active form. In type I cells, caspase-8 cleavage will directly cleave effector caspases 3, 6, and 7, triggering apoptosis. In type II cells, a secondary signal through the mitochondria is required. Caspase-8 will cleave Bcl-2 family protein Bid to its truncated form, tBid. This enables permeabilization of the mitochondrial outer membrane and release of cytochrome c into the cytosol. Pro-caspase-9 will be activated and go on to cleave effector caspases 3,6, and 7, leading to the induction of apoptosis.

Automatic matches of the figure's words to Homo sapiens gene names (unchecked): FADD, BID, BAX
